Reaction: NADP+ + GDP-6-deoxy-D-talose <-> H+ + NADPH + GDP-4-dehydro-D-rhamnose (SABIO-RK)